Pathway figure: Landscape of Genetic Mutations in Appendiceal Cancers
Paper: Landscape of Genetic Mutations in Appendiceal Cancers. Marian Constantin, et al. Cancers (Basel). 2023 Jul;15(14):3591. PMC10377024, F3
Automatic matches of the figure's words to Homo sapiens gene names (unchecked): HRAS, NRAS, TGFA, EGF, HGF, EGFR, ERBB2, KIT, FLT3, GRB2, PLCG2, GNA11, KRAS, RALGDS, BRAF, RHO, MYC

Caption: RAS–RAF–MEK–ERK signaling pathway in cancer, pointing the appendiceal cancer types in which members of RAS (KRAS, HRAS, and NRAS) and RAF (BRAF) gene families, and the MYC/cMYC gene are mutated (adapted from KEGG Pathways, 2020 []).
